Reactions induced by oxytocin
An overview of the oxytocin-oxytocin receptor signaling network. Oishi Chatterjee, et al. J Cell Commun Signal. 2016 Dec;10(4):355-360. PMC5143325, F1

A schematic representation of reactions induced by oxytocin. The pathway map depicts reactions induced by stimulatory action of OXT through OXTR. Reactions represented in map are protein-protein interaction, post-translational modification, activation/inhibition and gene/protein expression. Sites and residues for post translational modifications are also shown. Legend is provided for identification of different pathway reactions

Candidate Homo sapiens genes, from OCR of the figure and alias matching: OXT, OXTR, GNAQ, LNPEP, TRPV2, PTK2, NPPA, CHUK, FOS, ALPL, PTEN, RELA, MTOR, SIAE, PRKCE, PLAA
